Curated chemical-gene interactions, Comparative Toxicogenomics Database
Organism: Homo sapiens

The compound results in decreased activity of protein:
- SLC22A2, SLC22A3 (PMID 30189235)

The compound results in increased expression of protein:
- AHR (PMID 27644595)

The compound results in increased expression of mRNA:
- CYP1A2 (PMID 27644595)

The compound results in increased expression of protein modified form:
- H2AX (PMID 28160022)

Interactions in context:
- CYP1A2 protein affects the metabolism of the compound (PMID 2655891)
- CYP1A2 protein results in increased metabolism of and results in increased susceptibility to the compound (PMID 28160022)
- NAT2 protein results in increased metabolism of and results in increased susceptibility to the compound (PMID 28160022)
- the compound inhibits the reaction [SLC22A2 protein results in increased import of 4-(4-(dimethylamino)styryl)-1-methylpyridinium iodide] (PMID 30189235)
- the compound inhibits the reaction [SLC22A3 protein results in increased import of 4-(4-(dimethylamino)styryl)-1-methylpyridinium iodide] (PMID 30189235)
- SULT1A1 protein results in increased metabolism of and results in increased susceptibility to the compound (PMID 28160022)

Compound: Glu-P-2 (MeSH C023847)
